Pathway figure: PD-1/PD-L1 interactions and inhibitors
Paper: Recent advances in the development of protein–protein interactions modulators: mechanisms and clinical trials. Haiying Lu, et al. Signal Transduct Target Ther. 2020;5:213. PMC7511340, F11

Caption: The PD-1/PD-L1 interactions and inhibitors. a PD-1/PD-L1 signaling pathway. PD-1/PD-L1 interaction causes the phosphorylation of ITIMs and ITSMs in the intracellular domain of PD-1, and then recruits SHP2 to suppress PI3K/Akt, Ras/MAPK/ERK signaling pathway, leading to T-cell exhaustion. b The chemical structures of inhibitors of PD-1/PD-L1
